A biochemical reaction

[Equation]
Deisopropylhydroxyatrazine + H2O <=> N-Ethylammelide + Ammonia

[Compounds]
- H2O (C00001, H2O)
- Ammonia (C00014, NH3)
- Deisopropylhydroxyatrazine (C06557, C5H9N5O)
- N-Ethylammelide (C06558, C5H8N4O2)

[Substrate-product pairs]
- Deisopropylhydroxyatrazine / N-Ethylammelide (RC01427)

[Pathways]
- Atrazine degradation (map00791)
- Microbial metabolism in diverse environments (map01120)

Name of this reaction: deisopropylhydroxyatrazine aminohydrolase
KEGG reaction R05574

[Enzymes]
- (EC 3.5.4.-)
